Pathway figure: Proposed model of how Chi3L1 promotes fibrosis in SSc
Paper: Aberrant Chitinase 3‐Like 1 Expression in Basal Cells Contributes to Systemic Sclerosis Fibrosis. Xiuyuan Wang, et al. Adv Sci (Weinh). 2025 Feb;12(6). PMC11809421, F8
Candidate Homo sapiens genes, from OCR of the figure and alias matching: CHI3L1, IL17RA, MAP3K7, NR2C2, MAPK3, MAPK1, CRK, MAPK14, AIMP2, GRAP2, AHSA1, POLDIP2, MAPK11, MAPK12, MAPK13, NFKB1, CHUK, IKBKB, IKBKG, IKBKE, TBK1, RELA, RELB, REL, NFKB2

Caption: A proposed model of how Chi3L1 promotes fibrosis in SSc. SSc triggers sustainable and complicated inflammation process, possibly inducing the enrichment of basal cells with high expression of Chi3L1. Chi3L1 promotes fibrosis in SSc primarily via activating fibroblasts. Mechanistically, Chi3L1 directly interacts with IL‐17RA on fibroblasts, which in turn activates downstream NF‐kB and MAPK pathways, thereby upregulates fibrosis‐related genes, ultimately leading to enhancement of differentiation into myofibroblasts and detrimental collagen‐rich ECM
